Androsterone
Mus musculus, Comparative Toxicogenomics Database, MeSH D000738

Interactions in context:
- HSD17B12 protein results in increased metabolism of Androsterone (PMID 17641292)

Effects on cell and tissue processes:
- [1,3-butadiene affects C21-steroid hormone metabolic process] which results in decreased abundance of Androsterone, in Lung (PMID 34648870)
- [Colforsin results in increased positive regulation of steroid biosynthetic process] which results in increased chemical synthesis of Androsterone, in Leydig Cells, Cell Line (PMID 29560447)
- [Heroin affects steroid metabolic process] which results in decreased abundance of Androsterone, in Liver (PMID 36502556)
